Level of organisation: Molecular
Cell type: hepatocyte
Component: process signaling (GO:0023052), object carbohydrate-responsive element-binding protein (PR:000010460), action increased
Upstream events: Activation, LXR
Downstream events: Synthesis, De Novo Fatty Acid (FA); Increased, De Novo FA synthesis

Name: Activation, ChREBP
Key event 66, AOP-Wiki

Part of:
- LXR activation leading to hepatic steatosis (AOP 34, as key event)
- NR1I3 (CAR) suppression leading to hepatic steatosis (AOP 58, as key event)

How it works:
ChREBP is an LXR target that independently enhances the up-regulation of select lipogenic genes. The up-regulation of the ChREBP target gene is through liver-type pyruvate kinase (L-PK). Therefore, activation of LXR not only increases ChREBP mRNA via enhanced transcription but also modulates its activity [1]. In the liver, ChREBP mediates activation of several regulatory enzymes of glycolysis and lipogenesis including L-PK, acetyl CoA carboxylase (ACC), and fatty acid synthase (FAS). However, according to the study of Denechaud increase in the glucose flux in the cell is a prerequisite for ChREBP activation from T0901317 in mice [2].

References:
- ↑ Cha & Repa 2007
- ↑ Denechaud et al. 2008